OR2B6 (olfactory receptor, family 2, subfamily B, member 6)
Signalling relations curated in SPIKE. Organism: Homo sapiens.

Member of: Olfactory receptors-F2 (family)